Reaction catalysed:
- L-tyrosine + H2O = phenol + pyruvate + NH4(+)
Rhea reactions: L-tyrosine + H2O = phenol + pyruvate + NH4(+) (RHEA:21704)
Cofactors recorded on its proteins: pyridoxal 5'-phosphate (11)

Swiss-Prot proteins (11 in 11 organisms):
- Citrobacter freundii: tpl (P31013)
- Citrobacter intermedius (Escherichia intermedia): tpl (P31012)
- Clostridium tetani (strain Massachusetts / E88): tpl (Q897C2)
- Enterobacter agglomerans (Erwinia herbicola) (Pantoea agglomerans): tpl (P31011)
- Fusobacterium nucleatum subsp. nucleatum (strain ATCC 25586 / DSM 15643 / BCRC 10681 / CIP 101130 / JCM 8532 / KCTC 2640 / LMG 13131 / VPI 4355): tpl (Q8RHM6)
- Intrasporangium calvum (strain ATCC 23552 / DSM 43043 / JCM 3097 / NBRC 12989 / NCIMB 10167 / NRRL B-3866 / 7 KIP): tpl (E6SFG5)
- Lacrimispora saccharolytica (strain ATCC 35040 / DSM 2544 / NRCC 2533 / WM1) (Clostridium saccharolyticum): tpl (D9R201)
- Nostoc punctiforme (strain ATCC 29133 / PCC 73102): tpl (B2J908)
- Pasteurella multocida (strain Pm70): tpl (Q9CMK9)
- Symbiobacterium sp. (strain SC-1): tpl (O08501)
- Symbiobacterium thermophilum (strain DSM 24528 / JCM 14929 / IAM 14863 / T): tpl (Q08897)

This is EC 4.1.99.2, tyrosine phenol-lyase.
Other names: beta-tyrosinase
Class: Lyases (EC 4.-.-.-) > Carbon-carbon lyases (EC 4.1.-.-) > Other carbon-carbon lyases (EC 4.1.99.-)
Comments:
- The enzyme cleaves a carbon-carbon bond, releasing phenol and an unstable enamine product that tautomerizes to an imine form, which undergoes a hydrolytic deamination to form pyruvate and ammonia.
- The latter reaction, which can occur spontaneously, can also be catalyzed by EC 3.5.99.10.
- The enzyme also slowly catalyzes similar reactions with D-tyrosine, S-methyl-L-cysteine, L-cysteine, L-serine and D-serine.
